Automatic matches of the figure's words to Homo sapiens gene names (unchecked): SMO, SUFU, GLI3, GLI2, KIF7, GAS1, EVC, EVC2, GLI1, PTCH2

Caption: A Without HH ligand activation: Ptch1 inhibits Smo, preventing it from translocating to the cilium. SuFu binds with Gli2/3 and moves into the cilium, where Gli2/3 is phosphorylated by CK1, PKA, and GSK3β, causing Gli2/3 to separate from SuFu. Gli2 and Gli3 then cross the nuclear membrane into the nucleus, where they repress the transcription of target genes, with Gli3 being the primary repressor. B With HH ligand activation: The HH secreting cell releases the HH ligand, activating Smo and causing it to translocate to the cilium. SuFu binds with Gli2/3 and moves into the cilium, where Gli2/3 is phosphorylated by EVC and EVC2, causing Gli2/3 to separate from SuFu. Gli3 remains in the cytoplasm, while Gli2 crosses the nuclear membrane into the nucleus, where it initiates the transcription of target genes. Created with BioRender.com
Paper: Mechanisms and therapeutic potential of the hedgehog signaling pathway in cancer. Ge Cong, et al. Cell Death Discov. 2025;11(NA). PMC11791101, F1
Pathway figure: Normal activation mechanism of hedgehog signaling pathway
